MNXR167141: alkylglycerone-phosphate synthase

Reaction: a long-chain fatty acid + a 1-O-alkylglycerone 3-phosphate = a long chain fatty alcohol + a 1-acylglycerone 3-phosphate
Not balanced or not checked.
EC numbers: 2.5.1.26 (alkylglycerone-phosphate synthase)

The same reaction in each source database:
- Rhea 36171: a long chain fatty alcohol + a 1-acylglycerone 3-phosphate = a 1-O-alkylglycerone 3-phosphate + a long-chain fatty acid + H(+)
